Pathway figure: Proposed pathway for digitoflavone-induced Nrf2/ARE-mediated cytoprotective proteins via activation of p38 MAPK signaling
Paper: Chemoprevention of dietary digitoflavone on colitis-associated colon tumorigenesis through inducing Nrf2 signaling pathway and inhibition of inflammation. Yang Yang, et al. Mol Cancer. 2014;13:48-48. PMC3973863, Figure 7
Automatic matches of the figure's words to Homo sapiens gene names (unchecked): MAPK12, MAPK13, AKT3, MAPK1, AKT1, AKT2, KEAP1, MAPK14, MAPK3, MAPK11

Caption: A proposed pathway for digitoflavone-induced Nrf2/ARE-mediated cytoprotective proteins via activation of p38 MAPK signaling. Up-regulation of γ-GCSc, γ-GCSm explains the cytoprotective effects against oxidative stress in Caco-2 cells.
